Measured equilibrium constants and enthalpies of enzyme-catalysed reactions
uridine(aq) + orthophosphate(aq) = uracil(aq) + D-ribose 1-phosphate(aq)
  Sakai T.; Yorifuji T.; Tochikura T.; Ogata K.; Agr. Biol. Chem.; 31 525 (1967). Method: electrophoresis. Buffer: Tris (0.04 mol dm-3) + HCl.
  - K' 0.44, T 310.15 K, pH 7, rating C
  - K' 1, T 310.15 K, pH 9, rating C

Thermodynamics of the reactions of pyrimidine-nucleoside phosphorylase (EC 2.4.2.2), NIST TECRDB.